Pathway figure: Cross-talks between TGFBsignaling pathway and TNFAsignaling pathway (target instance)
Paper: Multi-label multi-instance transfer learning for simultaneous reconstruction and cross-talk modeling of multiple human signaling pathways. Suyu Mei, et al. BMC Bioinformatics. 2015;16:417. PMC4697333, Fig. 6
Possible Homo sapiens genes, matched automatically to the figure's text: RPSA, EIF3F, PSMA7, CYBA, TRIM37, RPS11, OTUD7B, MTOR, REL, JAK1, MADD, DYRK2, PSMD13, PSMD3, NSMAF, PEG3, BED, TRAF4, NUMBL, TNFRSF19, RB1CC1, ACTC1, TICAM2, EIF2B4, HSPH1, CASP2, CSRNP2, NME2, CRADD, TSC1, ABL1, ROCK1, TANK, TRAF6, NUP43, SNX2, SNX4, MAPK14, NOD1, MCM6, SOS2, EIF2B2, CCNK, CCNE2, DPP3, CRYAB, TRA, SNX1, GIPC1, ARRB2, RPS6KB2, HSPB1, BAG4, CNOT7, NUP37, TNFRSF1A, PSMD2, TAB1, MCM7, IPO13, CDKN2C, SNX6, FLNA, ADAM15, CCNE1, GSK3B, TGFBR3, FNTA, ITGB3, CCNB2, TGFB1, SPARC, BCAP29, FANCD2, CASP3, SHC1, CASP10, PRKCD, MUC1, GLG1, USP2, SYK, ATM, TNFRSF18, DDX21, EIF2B1, COPE, COPZ2, COPA, COPB2, BCLAF1, BRCA2, FKBP3, ACVRL1, ENG, CRK, BAK1, COPG2, YWHAE, BCL2, ARCN1, FKBP8, MCM3, TNFAIP3, SIK1, BRCA1, SMAD6, KTN1, SMURF1, NME1, EIF3J, MAP2K6, PTTG1, MAP2K3, TFDP2, DAB2, KLF10, CREB1, RNF11, NFKBIZ, TRAIP, FBXW7, NKIRAS1, EWSR1, RBL2, STRAP, BCAR1, ANAPC10, TCF4, ANAPC2, DYNLRB1, UBE2C, ZFP36L1, SRC, CIDEB, CYBB, RASAL2, MYBPC3, SPAG9, E2F2, PITX2, ANAPC11, IRF7, E2F3, E2F4, SMAD7, YWHAZ, SMURF2, DYNLRB2, PAPOLA, COPS8, CITED1, ANAPC4, CDC23, CDC16, YAP1, PRC1, YWHAB, HSPA2, TRAF7, RPS27A, TGIF2, MYC, TRIM27, LEF1, RNF111, HGS, EIF3E, SMAD4, ERCC6, SND1, RNF25, POLR2L, SMARCA2, YWHAH, POLR2H, KLF4, ERBB3, NEUROD1, PPARD, ING4, COPS4, KIF1B, CKAP2, CREBBP, ZEB2, TNPO1, SKI, EID2, ING2, DAXX, STK11, CTCF, FOXO4, TEAD4, SMAD2, RELB, PARP1, JUND, OLIG1, MAF, RUNX3, PROK1, EPAS1, ZEB1, PGR, NUP214, ERBB2, MEF2C, ATF2, JUNB, ARF3, SMARCA4, SMARCB1, POLR2F, RUNX1, XPO5, FOXH1, SRF, SAMD3, CITED2, ETS1, VHL, XPO4, MED15, SMARCE1, GREM1, DCAF6, IRF2BP1, SENP2, HOXA11, NKX2-5, ATF3, TP73, ZFP36, CAMK2A, MYCBP2, ANK2, HERC1, HHEX, TRIM24, LITAF, NCOA1, RARB, MECP2, DCP2, MED31, CNOT3, RPE, AR, EDF1, ZBTB17, SENP1, SENP6, EDC3, EXOSC8, HOXA9, MSH4, HECW2, CNOT4, CNOT1, FOXA2, TAF10, SOX18, XPO7, UPF3B, PMF1, DIS3, MEIS2, SOX2, MAGOH, POLR3D, VPS18, NLRP12, ARHGEF1, SMG7, VPS33A, SMG1, RAB6B, PRKCA, VPS16, SMG6, PPIF, PSMB10, PARN, PAN2, BRSK2, CDC25C, VPS36, PAN3, CNDP1, KHSRP, PSMB9

Caption: Cross-talks between TGF-βsignaling pathway and TNF-αsignaling pathway (target instance). The nodes and edges in green denote the predicted signaling components and derived signaling PPIs of TGF-βsignaling pathway. The nodes and edges in blue denote the predicted signaling components and derived signaling PPIs of TNF-αsignaling pathway. The nodes and edges in red denote the common signaling components and the common signaling PPIs
